Protein complexes predicted from mass spectrometry experiments, hu.MAP 3.0, confidence level 1 of 6 (1 is the highest)
Organism: Homo sapiens

Complex 03480.1: DNTTIP2, NIFK
Complex 03481.1: C1orf226, AHCYL1, NOS1AP, PIP4K2A, PIP4K2B, GRM3, MEX3C, MEX3B, PLCD3, PNISR, RTF1, DIP2C
Complex 03482.1: ADAMTS4, CASP7, XIAP, MORN3
Complex 03483.1: MARVELD2, ACAD9
Complex 03484.1: CAMK2B, LONRF2, SETD2, HSPB8
Complex 03485.1: OSTN, FAM107B
Complex 03486.1: DENND4B, INPP5B, OCRL, PHETA2, PHETA1, PLEKHJ1
Complex 03487.1: BTN2A1, BTN2A2, ESYT1
Complex 03488.1: MFN1, TMC1
Complex 03489.1: EFCAB14, LGALS1, ACE, CR2, MEGF9, NAGPA
Complex 03490.1: CUL2, RNF187, KLHDC10, FEM1C
Complex 03491.1: PLTP, PGAP1
Complex 03492.1: NUDT10, NUDT4
Complex 03493.1: ZNF682, ZNF718
Complex 03494.1: C9orf40, RNF152
Complex 03495.1: TAS2R31, TAS2R50
Complex 03496.1: CD6, VEZF1, DZIP1, DZIP1L, TIFA, MYNN
Complex 03497.1: ALG8, ALG6
Complex 03498.1: ACADM, ME2, TST, TMEM184A
Complex 03499.1: F9, HOXD13, FERMT2
Complex 03500.1: LLGL2, RGL1
Complex 03501.1: LMNB1, LMNB2
Complex 03502.1: CCAR2, BEGAIN
Complex 03503.1: RPA2, MACROD1
Complex 03504.1: TMEM170A, GCC1
Complex 03505.1: TMPRSS11A, CHMP4C, CYRIA, CYRIB
Complex 03506.1: CAVIN3, MRFAP1L1, TMEM147, MRFAP1
Complex 03507.1: ASGR2, ADIPOR2
Complex 03508.1: PPP1R8, ZFYVE16, LMTK2, KIF18A
Complex 03509.1: DENND2C, BOC
Complex 03510.1: GON4L, CRAMP1
Complex 03511.1: RAB19, NR4A1, RAB33A
Complex 03512.1: CABP2, CABP1
Complex 03513.1: TRIP13, MTG1
Complex 03514.1: SH2B2, ZHX1
Complex 03515.1: REV3L, POLD2, POLD4
Complex 03516.1: RANBP1, TFDP1, ATAD3C, VPS35L, COMMD6, COMMD1, COMMD5
Complex 03517.1: PHYHIP, PHYHIPL
Complex 03518.1: CREB3, CREB3L3, CREB3L4
Complex 03519.1: CLK2, SRSF12, LUC7L2
